Neutrophils
Organism: Homo sapiens
Source: Vesiclepedia, tissue

Members (399):
1. 2, A1BG, A2M, ACP1, ACTB, ACTC1, ACTN1, ACTR2, ACTR3, ADGRE5, ADSS2, AGL, AGT, AHCY, AK2, ALAD, ALB, ALDH2, ALDOA, ALDOC, AMBP, ANK1, ANPEP, ANXA1, ANXA11, ANXA3, ANXA4, ANXA5, ANXA6, ANXA7, APCS, APEX1, APMAP, APOA1, APOB, APOD, APOE, APOL1, ARF1, ARF6, ARG1, ARHGAP4, ARHGDIA, ARHGDIB, ARL8B, ARPC1B, ARPC2, ARPC4, ARPC5, ASAH1
2. ATP1A1, ATP5F1A, ATP5F1B, ATP5PB, ATP5PD, ATP5PO, ATP6V0D1, AZU1, BLVRB, BPI, C1QB, C1QC, C1S, C3, C4A, C4B, C4BPA, C5, CA1, CA2, CA4, CALM1, CALM2, CALM3, CALR, CANX, CAP1, CAPG, CAPN1, CAPZA1, CAPZB, CAT, CBR1, CCT8, CD101, CD59, CD63, CEACAM6, CEACAM8, CFB, CFH, CFL1, CHI3L1, CHIT1, CLIC1, CLTC, CLU, COL4A2, COL6A3, CORO1A
3. CP, CPNE1, CPNE2, CPNE3, CTSA, CTSD, CTSG, CTSS, CYB5R3, CYBA, CYBB, CYFIP2, CYP4F3, CYRIB, DBNL, DEFA3, DES, DHRS7, DYSF, EEF1A1, EEF2, EFHD2, EHD1, ELANE, ENG, ENO1, EPB42, EPX, ERLIN2, ERO1A, ERP29, F10, F2, F9, FABP3, FCGBP, FCN1, FCN3, FERMT3, FGA, FGB, FGG, FLNA, FLOT1, FLOT2, FMNL1, FN1, G6PD, GANAB, GAPDH
4. GCA, GDI2, GGH, GLIPR2, GLOD4, GNAI2, GNAQ, GNAS, GNB1, GNB2, GNPDA1, GNS, GOLGA7, GP9, GPI, GPX3, GSN, GSR, GSTK1, GSTM1, GSTO1, GSTP1, GYG1, GYS1, H1-10, H1-2, H1-5, H2AC12, H2BC5, H3C11, H4C4, HADHA, HADHB, HBA2, HBB, HBD, HBG2, HEBP2, HIDE1, HK3, HMGB2, HNRNPA2B1, HNRNPD, HP, HSP90AA1, HSP90AB1, HSP90B1, HSPA1A, HSPA1B, HSPA5
5. HSPA8, HSPA9, HSPD1, HSPG2, ICAM3, IDH2, IFITM1, IGF2R, IQGAP1, ITGA2B, ITGA5, ITGAM, ITGAX, ITGB1, ITGB2, ITGB3, ITIH1, ITIH2, ITIH4, JCHAIN, KLKB1, LAMC1, LCN2, LCP1, LDHA, LDHB, LGALS3BP, LMAN2, LMNB1, LTA4H, LTF, LYPLA1, LYZ, MACROH2A1, MCEMP1, MDH1, MDH2, ME2, MGAM, MICAL1, MME, MMP25, MMP8, MMP9, MNDA, MPO, MSN, MT-CO2, MVP, MYDGF
6. MYH6, MYH9, MYL6, MYO1G, NAGK, NAMPT, NAPRT, NCF2, NCF4, NCL, NME1, NPEPPS, NQO2, NSF, OLFM4, ORM1, OSTF1, P4HB, PADI4, PCBP1, PDCD10, PDCD6, PDCD6IP, PDIA3, PDIA4, PDIA6, PECAM1, PF4, PFN1, PGD, PGK1, PGLS, PHB2, PIP, PKM, PLBD1, PNP, PON1, PPBP, PPIA, PPIB, PPIF, PRDX1, PRDX2, PRDX4, PRDX5, PRDX6, PRG2, PRKCSH, PROS1
7. PRTN3, PSMA1, PSMA3, PSMA4, PSMA6, PSMA7, PSMB1, PSMB2, PSMB3, PSMB5, PSMB9, PSME1, PSME2, PTGS2, PTPN6, PTPRJ, PTX3, PYCARD, PYGL, RAB11A, RAB14, RAB27A, RAB2A, RAB5C, RAB7A, RAC1, RALB, RAN, RAP1A, RAP1B, RETN, RHOA, RHOG, RNASE3, RNH1, RNPEP, S100A12, S100A8, S100A9, SDCBP, SEC11A, SEPTIN7, SERPINA1, SERPINA3, SERPINB1, SERPINB10, SERPINB6, SERPINC1, SFXN1, SH3BGRL
8. SIGLEC9, SKAP2, SLC25A11, SLC4A1, SPTA1, SPTB, SQOR, SSR1, ST13, STOM, STX7, STXBP2, SVIP, TALDO1, TCN1, TF, THBS1, TKT, TLN1, TMED10, TMOD1, TMOD3, TOR1AIP1, TPI1, TPM1, TPM3, TPP2, TSN, TTR, TUBB, TYMP, UBA1, UGP2, VAT1, VCL, VCP, VDAC1, VDAC2, VDAC3, VIM, VNN1, VPS29, VTN, VWF, WDR1, YWHAB, YWHAE, YWHAQ, YWHAZ